Candidate Homo sapiens genes, from OCR of the figure and alias matching: ACE, OGT, OGA, PHF6, PRC1
Candidate Mus musculus genes, from OCR of the figure and alias matching: Hdac9, Ace, Sirt1, Ogt, Oga, Phf6, Prc1

Caption: Diets high in fat and sugar alter the levels of acetyl-coA through fatty acid oxidation and citrate metabolism. Changes in acetyl-coenzyme A (acetyl-coA) levels impact the activity of Histone Acetyl Transferases (HAT) and Histone Deacetylases (HDAC) leading to changes in histone acetylation and subsequently gene expression. Diets high in sugar influence the levels of Nicotinamide adenine dinucleotide (NAD+) and α-Ketoglutarate (a-KG) that change the activity of NAD-dependent histone deacetylases (Sirtuins), and DNA and histone demethylases, respectively to influence gene expression. 1–3% of sugar enters the Hexosamine Biosynthesis Pathway (HBP) and leads to the production of uridine diphosphate GlcNAc (UDP-GlcNAc) from the intermediate metabolite glucosamine-6-phosphate. UDP-GlcNac is added to the Serine/Threonine residues of target proteins and histones by O-GlcNAc Transferase (OGT). UDP-GlcNAc can be dynamically removed by O-GlcNAcase (OGA). Dietary methionine fuels one-carbon metabolism and leads to the production of S-Adenosylmethionine (SAM), a cofactor to DNA methyltransferases (DNMT) and Histone methyltransferases (HMT), to mediate gene expression. The studies covered implicate the epigenetic modifiers Histone deacetylase 9 (HDAC9), Sirtuin 1 (Sirt1), DNA methyltransferase 1 and 3 (Dnmt1 and Dnmt3, respectively), PHD finger protein 6 (PHF6), cAMP response element-binding protein (CREB), FOXO, Polycomb Repressive Complex 1 and 2 (PRC1 and PRC2, respectively), and the Peroxisome proliferator-activated receptor gamma coactivator 1-alpha (PGC1a).
Paper: Brain on Food: The Neuroepigenetics of Nutrition. Anoumid Vaziri, et al. Neurochem Int. ;149:105099-105099. PMC8387356, F1
Pathway figure: Influence of diets on metabolites and the epigenetic machinery
